Reaction: H2O + N-Succinyl-L-arginine <-> L-Arginine + Succinate (SABIO-RK)
MetaNetX Reaction: MNXR134038

Geobacillus kaustophilus: In linear amides (EC 3.5.1), GK0924 (Q5L1H1). Source: Evolution of enzymatic activities in the enolase superfamily: N-succinylamino acid racemase and a new pathway for the irreversible conversion of D- to L-amino acids (PMID 16584181).
  - H2O + N-Succinyl-L-arginine => Succinate + L-Arginine; recombinant; pH 7.4, 25 °C; kcat 0.9 ± 0.1 s^-1, kcat/Km(N-Succinyl-L-arginine) 2900 ± 700 M^-1 s^-1, Km(N-Succinyl-L-arginine) 0.31 ± 0.065 M